Type: small molecule
Organism: Homo sapiens

Curated causal relations that act on it:
GALM (Galactose mutarotase) down-regulates the quantity of [this small molecule] by chemical modification.
  Evidence (PMID 12753898; Homo sapiens): Aldose 1-epimerase or mutarotase (EC 5.1.3.3) is a key enzyme of carbohydrate metabolism catalysing the interconversion of the alpha- and beta-anomers of hexose sugars such as glucose and galactose.

Regulated entity: beta-D-galactose
Identifier: CHEBI:27667